Organism: Homo sapiens
Source: CollecTRI2
Regulator class: candidate transcription cofactor
Content: signed links from curated resources and from text mining of abstracts (ExTRI2); counts in brackets are statements of an increase or a decrease

Activated targets (17):
- AKT1 (AKT serine/threonine kinase 1): ExTRI2; PMID 32908135
- ALDH1A1 (aldehyde dehydrogenase 1 family member A1): ExTRI2; PMID 28606761
- CDKN1A (cyclin dependent kinase inhibitor 1A): ExTRI2; PMID 35116642
- CDKN2B (cyclin dependent kinase inhibitor 2B): ExTRI2; PMID 35116642
- CYP3A4 (cytochrome P450 family 3 subfamily A member 4): ExTRI2; PMID 37543347
- FOXP3 (forkhead box P3): ExTRI2 (2 up, 0 down); PMID 32640256
- FTO (FTO alpha-ketoglutarate dependent dioxygenase): ExTRI2; PMID 34586831
- HES1 (hes family bHLH transcription factor 1): ExTRI2; PMID 34415102
- MN1 (MN1 proto-oncogene, transcriptional regulator): ExTRI2; PMID 36332631
- MYC (MYC proto-oncogene, bHLH transcription factor): ExTRI2 (3 up, 0 down); PMID 31652979, 30660651, 27376689, 36780189
- NOTCH1 (notch receptor 1): ExTRI2; PMID 34415102
- NR1I2 (nuclear receptor subfamily 1 group I member 2): ExTRI2; PMID 37543347
- NR3C1 (nuclear receptor subfamily 3 group C member 1): ExTRI2; PMID 34446564
- SOCS3 (suppressor of cytokine signaling 3): ExTRI2; PMID 31000698
- STAT1 (signal transducer and activator of transcription 1): ExTRI2; PMID 36918560
- TUFT1 (tuftelin 1): ExTRI2; PMID 32908135
- ZBTB38 (zinc finger and BTB domain containing 38): ExTRI2; PMID 36332631

Repressed targets (2):
- BBC3 (BCL2 binding component 3): ExTRI2 (0 up, 2 down); PMID 34667163
- MPST (mercaptopyruvate sulfurtransferase): ExTRI2; PMID 38070581

Targets with no sign in the literature, given a positive sign by the database's default rules (14):
- KDR (kinase insert domain receptor): ExTRI2; PMID 34586831
- CCND1 (cyclin D1): ExTRI2; PMID 34586831
- SLC1A1 (solute carrier family 1 member 1): ExTRI2; PMID 38070581
- BRD4 (bromodomain containing 4): ExTRI2; PMID 30225973
- CACNA2D4 (calcium voltage-gated channel auxiliary subunit alpha2delta 4): ExTRI2; PMID 35117701
- CDC20 (cell division cycle 20): ExTRI2; PMID 34586831
- MAPK6 (mitogen-activated protein kinase 6): ExTRI2; PMID 34586831
- PAX7 (paired box 7): ExTRI2; PMID 35217218
- ENO2 (enolase 2): ExTRI2; PMID 35778964
- GNAO1 (G protein subunit alpha o1): ExTRI2; PMID 35117701
- CALML6 (calmodulin like 6): ExTRI2; PMID 35117701
- ALDOC (aldolase, fructose-bisphosphate C): ExTRI2; PMID 35778964
- SRC (SRC proto-oncogene, non-receptor tyrosine kinase): ExTRI2; PMID 34586831
- KCNJ5 (potassium inwardly rectifying channel subfamily J member 5): ExTRI2; PMID 35117701

Regulator: BRD9 (bromodomain containing 9)
